Relations of Homo sapiens CHODL in Comparative Toxicogenomics Database, through Pathway Commons
This database curates links between chemicals and genes. Its gene-to-gene pairs are inferred by rule, often only because both genes are linked to the same chemical, so the cited papers may not show a direct effect.

CHODL has its expression controlled by NOG [PMID 27188386].
CHODL is affected by 4,4'-sulfonyldiphenol [PMID 31601247]; Arsenic Trioxide [PMID 26705709]; CGP 52608 [PMID 28238834]; N(alpha)-methyl-L-tryptophan [PMID 31054353]; belinostat [PMID 26272509, 27188386]; benzo[a]pyrene [PMID 27901495]; bisphenol A [PMID 31601247]; cadmium atom [PMID 35301059]; dorsomorphin [PMID 27188386]; doxorubicin [PMID 30031762]; entinostat [PMID 26272509, 27188386]; folic acid [PMID 21867686]; fulvestrant [PMID 31601247]; mercury dibromide [PMID 26272509, 27188386]; nickel atom [PMID 24768652]; p-chloromercuribenzoic acid [PMID 26272509, 27188386]; panobinostat [PMID 26272509, 27188386]; testosterone undecanoate [PMID 19074003]; trichostatin A [PMID 26705709]; valproic acid [PMID 23179753, 24383497, 24896083, 26272509, 27188386, 28001369].
CHODL is in a complex with RORA.